Cofactor and Prosthetic Group Biosynthesis in Escherichia coli O111:H- str. 11128 (part 1 of 2)
Subsystem of iECO111_1330, a genome-scale metabolic model of Escherichia coli O111:H- str. 11128. It holds 228 reactions and 180 genes.

- Chorismate + L-Glutamine → 4-amino-4-deoxychorismate + L-Glutamate in the cytosol. 4-amino-4-deoxychorismate synthase (EC 2.6.1.85), encoded by pabA [ECO111_4170] and pabB [ECO111_2318].
- 4-amino-4-deoxychorismate → 4-Aminobenzoate + H+ + Pyruvate in the cytosol. 4-aminobenzoate synthase (EC 4.1.3.38), encoded by pabC [ECO111_1373].
- 4-Aminobenzoate + 6-hydroxymethyl-dihydropterin pyrophosphate → Dihydropteroate + Diphosphate in the cytosol. Dihydropteroate synthase (EC 2.5.1.15), encoded by folP [ECO111_4002].
- ATP + Dihydropteroate + L-Glutamate → ADP + 7,8-Dihydrofolate + H+ + Phosphate in the cytosol. Dihydrofolate synthase (EC 6.3.2.12, 6.3.2.17), encoded by folC [ECO111_3063].
- 7,8-Dihydrofolate + H+ + NADPH ⇌ NADP+ + 5,6,7,8-Tetrahydrofolate in the cytosol. Dihydrofolate reductase (EC 1.5.1.3), encoded by folM [ECO111_2075] or folA [ECO111_0049].
- Glyceraldehyde 3-phosphate + H+ + Pyruvate → CO2 + 1-deoxy-D-xylulose 5-phosphate in the cytosol. 1-deoxy-D-xylulose 5-phosphate synthase (EC 2.2.1.7), encoded by dxs [ECO111_0450].
- 1-deoxy-D-xylulose 5-phosphate + H+ + NADPH → 2-C-methyl-D-erythritol 4-phosphate + NADP+ in the cytosol. 1-deoxy-D-xylulose reductoisomerase (EC 1.1.1.267), encoded by dxr [ECO111_0174].
- 2-C-methyl-D-erythritol 4-phosphate + CTP + H+ → 4-(cytidine 5'-diphospho)-2-C-methyl-D-erythritol + Diphosphate in the cytosol. 2-C-methyl-D-erythritol 4-phosphate cytidylyltransferase (EC 2.7.7.60), encoded by ispD [ECO111_3471].
- 4-(cytidine 5'-diphospho)-2-C-methyl-D-erythritol + ATP → 2-phospho-4-(cytidine 5'-diphospho)-2-C-methyl-D-erythritol + ADP + H+ in the cytosol. 4-(cytidine 5'-diphospho)-2-C-methyl-D-erythritol kinase (EC 2.7.1.148), encoded by ispE [ECO111_1537].
- 2-phospho-4-(cytidine 5'-diphospho)-2-C-methyl-D-erythritol → 2-C-methyl-D-erythritol 2,4-cyclodiphosphate + CMP in the cytosol. 2-C-methyl-D-erythritol 2,4-cyclodiphosphate synthase (EC 4.6.1.12), encoded by ispF [ECO111_3470].
- 2-C-methyl-D-erythritol 2,4-cyclodiphosphate + 2 Flavodoxin reduced + H+ → 2 Flavodoxin semi oxidized + 1-hydroxy-2-methyl-2-(E)-butenyl 4-diphosphate + H2O in the cytosol. 2C-methyl-D-erythritol 2,4 cyclodiphosphate dehydratase, encoded by (fldB [ECO111_3633] and ispG [ECO111_3239]) or (fldA [ECO111_0704] and ispG [ECO111_3239]).
- 1-hydroxy-2-methyl-2-(E)-butenyl 4-diphosphate + H+ + NADH → Dimethylallyl diphosphate + H2O + NAD+ in the cytosol. 1-hydroxy-2-methyl-2-(E)-butenyl 4-diphosphate reductase (dmpp) (EC 1.17.1.2), encoded by ispH [ECO111_0029].
- Dimethylallyl diphosphate + Isopentenyl diphosphate → Geranyl diphosphate + Diphosphate in the cytosol. Dimethylallyltranstransferase (EC 2.5.1.1), encoded by ispA [ECO111_0451].
- Geranyl diphosphate + Isopentenyl diphosphate → Farnesyl diphosphate + Diphosphate in the cytosol. Geranyltranstransferase (EC 2.5.1.10), encoded by ispA [ECO111_0451].
- Farnesyl diphosphate + H2O + Protoheme → Heme O + Diphosphate in the cytosol. Heme O synthase (EC 2.5.1.-), encoded by cyoE [ECO111_0461].
- Farnesyl diphosphate + 5 Isopentenyl diphosphate → All-trans-Octaprenyl diphosphate + 5 Diphosphate in the cytosol. Octaprenyl pyrophosphate synthase (EC 2.5.1.90), encoded by ispB [ECO111_4012].
- 1,4-Dihydroxy-2-naphthoate + H+ + All-trans-Octaprenyl diphosphate → 2-Demethylmenaquinol 8 + CO2 + Diphosphate in the cytosol. 1,4-dihydroxy-2-naphthoate octaprenyltransferase (EC 2.5.1.74), encoded by menA [ECO111_4753].
- 2-Demethylmenaquinol 8 + S-Adenosyl-L-methionine → S-Adenosyl-L-homocysteine + H+ + Menaquinol 8 in the cytosol. S-adenosylmethione:2-demthylmenaquinole methyltransferase (menaquinone 8) (EC 2.1.1.163), encoded by ubiE [ECO111_4661].
- 4-Hydroxybenzoate + All-trans-Octaprenyl diphosphate → 3-Octaprenyl-4-hydroxybenzoate + Diphosphate in the cytosol. Hydroxybenzoate octaprenyltransferase (EC 2.5.1.39), encoded by ubiA [ECO111_4863].
- 3-Octaprenyl-4-hydroxybenzoate + H+ → 2-Octaprenylphenol + CO2 in the cytosol. Octaprenyl-hydroxybenzoate decarboxylase (EC 4.1.1.98), encoded by ubiD [ECO111_4669] and ubiX [ECO111_3059].
- 2-Octaprenylphenol + 0.5 O2 → 2-Octaprenyl-6-hydroxyphenol in the cytosol. 2-Octaprenylphenol hydroxylase, encoded by ubiB [ECO111_4663].
- 2-Octaprenyl-6-hydroxyphenol + S-Adenosyl-L-methionine → 2-Octaprenyl-6-methoxyphenol + S-Adenosyl-L-homocysteine + H+ in the cytosol. 2-octaprenyl-6-hydroxyphenol methylase (EC 2.1.1.222), encoded by ubiG [ECO111_2984].
- 2-Octaprenyl-6-methoxyphenol + 0.5 O2 → 2-Octaprenyl-6-methoxy-1,4-benzoquinol in the cytosol. 2-octaprenyl-6-methoxyphenol hydroxylase, encoded by ubiH [ECO111_3645].
- 2-Octaprenyl-6-methoxy-1,4-benzoquinol + S-Adenosyl-L-methionine → 2-Octaprenyl-3-methyl-6-methoxy- 1,4-benzoquinol + S-Adenosyl-L-homocysteine + H+ in the cytosol. 2-Octaprenyl-6-methoxy-benzoquinol methylase (EC 2.1.1.201), encoded by ubiE [ECO111_4661].
- 2-Octaprenyl-3-methyl-6-methoxy- 1,4-benzoquinol + 0.5 O2 → 2-Octaprenyl-3-methyl-5-hydroxy-6-methoxy-1,4-benzoquinol in the cytosol. 2-Octaprenyl-3-methyl-6-methoxy-1,4-benzoquinol hydroxylase, encoded by ubiF [ECO111_0692].
- 2-Octaprenyl-3-methyl-5-hydroxy-6-methoxy-1,4-benzoquinol + S-Adenosyl-L-methionine → S-Adenosyl-L-homocysteine + H+ + Ubiquinol-8 in the cytosol. 3-Dimethylubiquinonol 3-methyltransferase (EC 2.1.1.64), encoded by ubiG [ECO111_2984].
- 2-Octaprenyl-3-methyl-6-methoxy- 1,4-benzoquinol + 2 ATP + 3 H2O + NAD+ → 2-Octaprenyl-3-methyl-5-hydroxy-6-methoxy-1,4-benzoquinol + 2 ADP + 3 H+ + NADH + 2 Phosphate in the cytosol. 2-Octaprenyl-3-methyl-6-methoxy-1,4-benzoquinol hydroxylase (anaerobic), no gene assigned.
- 2-Octaprenyl-6-methoxyphenol + 2 ATP + 3 H2O + NAD+ → 2-Octaprenyl-6-methoxy-1,4-benzoquinol + 2 ADP + 3 H+ + NADH + 2 Phosphate in the cytosol. 2-octaprenyl-6-methoxyphenol hydroxylase (anaerobic), no gene assigned.
- 2-Octaprenylphenol + 2 ATP + 3 H2O + NAD+ → 2-Octaprenyl-6-hydroxyphenol + 2 ADP + 3 H+ + NADH + 2 Phosphate in the cytosol. 2-Octaprenylphenol hydroxylase (anaerobic), no gene assigned.
- Farnesyl diphosphate + 8 Isopentenyl diphosphate → 8 Diphosphate + Undecaprenyl diphosphate in the cytosol. Undecaprenyl diphosphate synthase (EC 2.5.1.31), encoded by ispU [ECO111_0175].
- Isopentenyl diphosphate ⇌ Dimethylallyl diphosphate in the cytosol. Isopentenyl-diphosphate D-isomerase (EC 5.3.3.2), encoded by idi [ECO111_3627].
- 1-hydroxy-2-methyl-2-(E)-butenyl 4-diphosphate + H+ + NADH → H2O + Isopentenyl diphosphate + NAD+ in the cytosol. 1-hydroxy-2-methyl-2-(E)-butenyl 4-diphosphate reductase (ipdp) (EC 1.17.1.2), encoded by ispH [ECO111_0029].
- 2-C-methyl-D-erythritol 2,4-cyclodiphosphate + NADH → 1-hydroxy-2-methyl-2-(E)-butenyl 4-diphosphate + H2O + NAD+ in the cytosol. 2C-methyl-D-erythritol 2,4 cyclodiphosphate dehydratase, encoded by ispG [ECO111_3239].
- 1-deoxy-D-xylulose 5-phosphate + NAD+ + O-Phospho-4-hydroxy-L-threonine → CO2 + 2 H2O + H+ + NADH + Pyridoxine 5'-phosphate + Phosphate in the cytosol. Pyridoxine 5'-phosphate synthase, encoded by pdxA [ECO111_0056] and pdxJ [ECO111_3290].
- NAD+ + Pyridoxine 5'-phosphate → H+ + NADH + Pyridoxal 5'-phosphate in the cytosol. Pyridoxine 5'-phosphate oxidase (anaerboic, no gene assigned.
- D-Alanine + Pyridoxal 5'-phosphate → Pyridoxamine 5'-phosphate + Pyruvate in the cytosol. D-alanine transaminase, encoded by glyA [ECO111_3277] or ltaE [ECO111_0939].
- H2O + Pyridoxamine 5'-phosphate → Phosphate + Pyridoxamine in the cytosol. Hypothetical enyme (EC 3.1.3.74), no gene assigned.
- ATP + Pyridoxamine → ADP + H+ + Pyridoxamine 5'-phosphate in the cytosol. Pyridoxamine kinase (EC 2.7.1.35), encoded by pdxK [ECO111_3148].
- H2O + O2 + Pyridoxamine 5'-phosphate → Hydrogen peroxide + Ammonium + Pyridoxal 5'-phosphate in the cytosol. Pyridoxamine 5'-phosphate oxidase (EC 1.4.3.5), encoded by pdxH [ECO111_2108].
- L-Alanine + Pyridoxal 5'-phosphate → Pyridoxamine 5'-phosphate + Pyruvate in the cytosol. Alanine transaminase, encoded by ltaE [ECO111_0939] or glyA [ECO111_3277].
- H2O + Pyridoxal 5'-phosphate → Phosphate + Pyridoxal in the cytosol. Pyridoxal 5-phosphate phosphatase (EC 3.1.3.74), encoded by cof [ECO111_0479] or yigL [ECO111_4654] or ybhA [ECO111_0776].
- ATP + Pyridoxal → ADP + H+ + Pyridoxal 5'-phosphate in the cytosol. Pyridoxal kinase (EC 2.7.1.35), encoded by pdxY [ECO111_2106] or pdxK [ECO111_3148].
- O2 + Pyridoxine 5'-phosphate → Hydrogen peroxide + Pyridoxal 5'-phosphate in the cytosol. Pyridoxine 5'-phosphate oxidase (EC 1.4.3.5), encoded by pdxH [ECO111_2108].
- H2O + Pyridoxine 5'-phosphate → Phosphate + Pyridoxine in the cytosol. Pyridoxine 5-phosphate phosphatase (EC 3.1.3.74), encoded by ybhA [ECO111_0776].
- ATP + Pyridoxine → ADP + H+ + Pyridoxine 5'-phosphate in the cytosol. Pyridoxine kinase (EC 2.7.1.35), encoded by pdxK [ECO111_3148].
- ATP + Dehydroglycine + 1-deoxy-D-xylulose 5-phosphate + H+ + IscS with bound sulfur + NADPH → 4-Methyl-5-(2-phosphoethyl)-thiazole + AMP + CO2 + 2 H2O + IscS sulfur acceptor protein + NADP+ + Diphosphate in the cytosol. Thiazole phosphate synthesis, encoded by iscS [ECO111_3254] and thiF [ECO111_4809] and thiH [ECO111_4806] and thiI [ECO111_0453] and thiS [ECO111_4808].
- 2-Methyl-4-amino-5-hydroxymethylpyrimidine diphosphate + 4-Methyl-5-(2-phosphoethyl)-thiazole + H+ → Diphosphate + Thiamin monophosphate in the cytosol. Thiamine-phosphate diphosphorylase (EC 2.5.1.3), encoded by thiE [ECO111_4810].
- ATP + Thiamin monophosphate → ADP + Thiamine diphosphate in the cytosol. Thiamine-phosphate kinase (EC 2.7.4.16), encoded by thiL [ECO111_0447].
- H2O + Thiamine diphosphate → H+ + Phosphate + Thiamin monophosphate in the cytosol. Thiamin pyrophosphatase (EC 3.6.1.-, 3.6.1.15), encoded by ymfB [ECO111_1482].
- ADP + H+ + Thiamine diphosphate → Adenosine thiamine triphosphate + Phosphate in the cytosol. ThDP adenylyl transferase (EC 2.7.7), no gene assigned.
- L-Cysteine + IscS sulfur acceptor protein → L-Alanine + IscS with bound sulfur in the cytosol. ISC Cysteine desulfuration, encoded by iscS [ECO111_3254].
- L-Alanine + Pimeloyl-[acyl-carrier protein] → 8-Amino-7-oxononanoate + Acyl carrier protein + CO2 in the cytosol. 8-amino-7-oxononanoate synthase (EC 2.3.1.47), encoded by bioF [ECO111_0837].
- 8-Amino-7-oxononanoate + S-Adenosyl-L-methionine ⇌ S-Adenosyl-4-methylthio-2-oxobutanoate + 7,8-Diaminononanoate in the cytosol. Adenosylmethionine-8-amino-7-oxononanoate transaminase (EC 2.6.1.62), encoded by bioA [ECO111_0835].
- ATP + CO2 + 7,8-Diaminononanoate → ADP + Dethiobiotin + 3 H+ + Phosphate in the cytosol. Dethiobiotin synthase (EC 6.3.3.3), encoded by bioD [ECO111_0839].
- [2Fe-2S] iron-sulfur cluster + S-Adenosyl-L-methionine + Dethiobiotin → [2Fe-1S] desulfurated iron-sulfur cluster + Biotin + 5'-Deoxyadenosine + H+ + L-Methionine in the cytosol. Biotin synthase, encoded by bioB [ECO111_0836].
- [2Fe-1S] desulfurated iron-sulfur cluster + IscS with bound sulfur + IscU scaffold protein → 4 H+ + IscS sulfur acceptor protein + IscU with bound [2Fe-2S] cluster in the cytosol. ISC [2Fe-2S] regeneration, encoded by iscS [ECO111_3254] and iscU [ECO111_3253].
- FADH2 + 2 Fe2+ + 2 IscS with bound sulfur + IscU with bound [2Fe-2S] cluster → FAD + 6 H+ + 2 IscS sulfur acceptor protein + IscU with two bound [2Fe-2S] clusters in the cytosol. ISC [2Fe-2S] Synthesis II, encoded by cyaY [ECO111_4630] and iscS [ECO111_3254] and iscU [ECO111_3253].
- FADH2 + 2 H+ + IscU with two bound [2Fe-2S] clusters → FAD + IscU with bound [4Fe-4S] cluster in the cytosol. ISC [4Fe-4S] Reduction, encoded by iscU [ECO111_3253].
- 4 H+ + IscU with bound [4Fe-4S] cluster → [4Fe-4S] iron-sulfur cluster + IscU scaffold protein in the cytosol. ISC [4Fe-4S] Transfer, encoded by iscA [ECO111_3252] and iscU [ECO111_3253].
- 2 [4Fe-4S] iron-sulfur cluster + Hydrogen peroxide + 2 H+ → 2 [3Fe-4S] damaged iron-sulfur cluster + 2 Iron (Fe3+) + 2 H2O in the cytosol. Iron-sulfur cluster damage (peroxide, spontaneous), spontaneous (no gene).
- [3Fe-4S] damaged iron-sulfur cluster + Fe2+ → [4Fe-4S] iron-sulfur cluster in the cytosol. Iron-sulfur cluster repair, encoded by ytfE [ECO111_5096].
- 2 [4Fe-4S] iron-sulfur cluster + 2 H+ + 2 Nitric oxide → 2 [3Fe-4S] damaged iron-sulfur cluster + 2 Iron (Fe3+) + H2O + Nitrous oxide in the cytosol. Iron-sulfur cluster damage (nitrous oxide, spontaneous), spontaneous (no gene).
- FADH2 + 2 Iron (Fe3+) → FAD + 2 Fe2+ + 2 H+ in the cytosol. Fe(III) reduction, encoded by fre [ECO111_4670].
- Fe2+ + Protoporphyrin → 2 H+ + Protoheme in the cytosol. Ferrochelatase (EC 4.99.1.1), encoded by hemH [ECO111_0510].
- FADH2 + 2 Fe2+ + 2 IscS with bound sulfur + IscU scaffold protein → FAD + 6 H+ + 2 IscS sulfur acceptor protein + IscU with bound [2Fe-2S] cluster in the cytosol. ISC [2Fe-2S] Synthesis, encoded by cyaY [ECO111_4630] and iscS [ECO111_3254] and iscU [ECO111_3253].
- 4 H+ + IscU with bound [2Fe-2S] cluster → [2Fe-2S] iron-sulfur cluster + IscU scaffold protein in the cytosol. ISC [2Fe-2S] Transfer, encoded by iscA [ECO111_3252] and iscU [ECO111_3253].
- ATP + FADH2 + 2 Fe2+ + H2O + SufBCD scaffold complex + 2 SufSE with bound sulfur → ADP + FAD + 7 H+ + Phosphate + SufBCD with bound [2Fe-2S] cluster + 2 SufSE sulfur acceptor complex in the cytosol. SUF [2Fe-2S] Synthesis, encoded by cyaY [ECO111_4630] and sufB [ECO111_2152] and sufC [ECO111_2151] and sufD [ECO111_2150] and sufE [ECO111_2148] and sufS [ECO111_2149].
- ATP + FADH2 + 2 Fe2+ + H2O + SufBCD with bound [2Fe-2S] cluster + 2 SufSE with bound sulfur → ADP + FAD + 7 H+ + Phosphate + SufBCD with two bound [2Fe-2S] clusters + 2 SufSE sulfur acceptor complex in the cytosol. SUF [2Fe-2S] Synthesis II, encoded by cyaY [ECO111_4630] and sufB [ECO111_2152] and sufC [ECO111_2151] and sufD [ECO111_2150] and sufE [ECO111_2148] and sufS [ECO111_2149].
- FADH2 + 2 H+ + SufBCD with two bound [2Fe-2S] clusters → FAD + SufBCD with bound [4Fe-4S] cluster in the cytosol. SUF [4Fe-4S] Reduction, encoded by sufB [ECO111_2152] and sufC [ECO111_2151] and sufD [ECO111_2150].
- 4 H+ + SufBCD with bound [4Fe-4S] cluster → [4Fe-4S] iron-sulfur cluster + SufBCD scaffold complex in the cytosol. SUF [4Fe-4S] Transfer, encoded by sufA [ECO111_2153] and sufB [ECO111_2152] and sufC [ECO111_2151] and sufD [ECO111_2150].
- [4Fe-4S] iron-sulfur cluster + 2 S-Adenosyl-L-methionine + H+ + NAD+ + Octanoate (protein bound) → [2Fe-2S] iron-sulfur cluster + 2 5'-Deoxyadenosine + 2 Fe2+ + Lipoate (protein bound) + 2 L-Methionine + NADH in the cytosol. Lipoate synthase, encoded by lipA [ECO111_0658].
- 5'-Deoxyadenosine + H2O → 5'-deoxyribose + Adenine in the cytosol. 5'-deoxyadenosine nuclosidase, encoded by pfs [ECO111_0161].
- Fe2+ + Sirohydrochlorin → 3 H+ + Siroheme in the cytosol. Sirohydrochlorin ferrochelatase (EC 4.99.1.4), encoded by cysG [ECO111_4178].
- [2Fe-1S] desulfurated iron-sulfur cluster + ATP + H2O + SufBCD scaffold complex + SufSE with bound sulfur → ADP + 5 H+ + Phosphate + SufBCD with bound [2Fe-2S] cluster + SufSE sulfur acceptor complex in the cytosol. SUF [2Fe-2S] regeneration, encoded by sufB [ECO111_2152] and sufC [ECO111_2151] and sufD [ECO111_2150] and sufE [ECO111_2148] and sufS [ECO111_2149].
- 4 H+ + SufBCD with bound [2Fe-2S] cluster → [2Fe-2S] iron-sulfur cluster + SufBCD scaffold complex in the cytosol. SUF [2Fe-2S] Transfer, encoded by sufA [ECO111_2153] and sufB [ECO111_2152] and sufC [ECO111_2151] and sufD [ECO111_2150].
- L-Cysteine + SufSE sulfur acceptor complex → L-Alanine + SufSE with bound sulfur in the cytosol. SUF Cysteine desulfuration, encoded by sufE [ECO111_2148] and sufS [ECO111_2149].
- IscS with bound sulfur + MoaD Protein with bound AMP + NADH → AMP + IscS sulfur acceptor protein + MoaD Protein with thiocarboxylate + NAD+ in the cytosol. MoaD sulfuration (nadh, assumed), encoded by iscS [ECO111_3254] and moaD [ECO111_0845].
- Cyclic pyranopterin monophosphate + Copper + 2 MoaD Protein with thiocarboxylate → 5 H+ + 2 MoaD Protein with carboxylate + Molybdopterin in the cytosol. Molybdopterin synthase, encoded by moaD [ECO111_0845] and moaE [ECO111_0846].
- ATP + H+ + MoaD Protein with carboxylate → MoaD Protein with bound AMP + Diphosphate in the cytosol. Molybdopterin synthase sulfurylase, encoded by moeB [ECO111_0894].
- ATP + H+ + Molybdopterin → Adenylated molybdopterin + Diphosphate in the cytosol. Molybdopterin adenylyltransferase (EC 2.7.7.75), encoded by mog [ECO111_0009].
- Molybdenum cofactor + Adenylated molybdopterin → AMP + Bis-molybdenum cofactor + Copper in the cytosol. Bis-molybdenum cofactor synthase, encoded by moeA [ECO111_0895].
- Bis-molybdenum cofactor + GTP + H+ → Bis-molybdopterin mono-guanine dinucleotide + Diphosphate in the cytosol. Bis-molybdopterin guanine dinucleotide synthase (single GDP), encoded by mobA [ECO111_4678] or (mobA [ECO111_4678] and mobB [ECO111_4677]).
- Bis-molybdopterin mono-guanine dinucleotide + GTP + H+ → Bis-molybdopterin guanine dinucleotide + Diphosphate in the cytosol. Bis-molybdopterin guanine dinucleotide synthase, encoded by mobA [ECO111_4678] or (mobA [ECO111_4678] and mobB [ECO111_4677]).
- Adenylated molybdopterin + Tungsten binding cofactor → AMP + Tungsten bispterin cofactor + Copper in the cytosol. Tungsten bispterin cofactor synthase, encoded by moeA [ECO111_0895].
- Tungsten bispterin cofactor + GTP + H+ → Tungsten bispterin cofactor mono-guanine dinucleotide + Diphosphate in the cytosol. Tungsten bispterin guanine dinucleotide synthase (single GDP), encoded by mobA [ECO111_4678] or (mobA [ECO111_4678] and mobB [ECO111_4677]).
- Tungsten bispterin cofactor mono-guanine dinucleotide + GTP + H+ → Tungsten bispterin cofactor guanine dinucleotide + Diphosphate in the cytosol. Tungsten bispterin guanine dinucleotide synthase, encoded by mobA [ECO111_4678] or (mobA [ECO111_4678] and mobB [ECO111_4677]).
- 2 H+ + Molybdate + Adenylated molybdopterin → AMP + Copper + H2O + Molybdenum cofactor in the cytosol. Molybdenum cofactor synthase, encoded by moeA [ECO111_0895].
- CTP + H+ + Molybdenum cofactor → Molybdopterin cytosine dinucleotide + Diphosphate in the cytosol. Molybdopterin cytidine dinucleotide synthase, encoded by ygfJ [ECO111_3615].
- GTP + H+ + Molybdenum cofactor → Molybdopterin guanine dinucleotide + Diphosphate in the cytosol. Molybdopterin guanine dinucleotide synthase, encoded by mobA [ECO111_4678] or (mobA [ECO111_4678] and mobB [ECO111_4677]).
- 2 H+ + Adenylated molybdopterin + Tungstate → AMP + Copper + H2O + Tungsten binding cofactor in the cytosol. Tungsten pterin cofactor synthase, encoded by moeA [ECO111_0895].
- ATP + L-Cysteine + 1-deoxy-D-xylulose 5-phosphate + L-Tyrosine → 4-Hydroxy-benzyl alcohol + 4-Methyl-5-(2-phosphoethyl)-thiazole + L-Alanine + AMP + CO2 + H2O + H+ + Diphosphate in the cytosol. Thiazole phosphate synthesis, encoded by iscS [ECO111_3254] and thiF [ECO111_4809] and (thiH [ECO111_4806] and thiG [ECO111_4807]) and thiI [ECO111_0453] and thiS [ECO111_4808].
- ATP + L-Cysteine + L-Glutamate → ADP + Gamma-L-Glutamyl-L-cysteine + H+ + Phosphate in the cytosol. Gamma-glutamylcysteine synthetase (EC 6.3.2.2), encoded by gshA [ECO111_3411].
- ATP + Gamma-L-Glutamyl-L-cysteine + Glycine → ADP + Reduced glutathione + H+ + Phosphate in the cytosol. Glutathione synthetase (EC 6.3.2.3), encoded by gshB [ECO111_3695].
- Formaldehyde + Reduced glutathione ⇌ Hydroxymethylglutathione in the cytosol. Formaldehyde glutathione ligase (spontaneous) (EC 4.4.1.22), spontaneous (no gene).
- Hydroxymethylglutathione + NAD+ ⇌ S-Formylglutathione + H+ + NADH in the cytosol. Formaldehyde dehydrogenase (EC 1.1.1.284), encoded by frmA [ECO111_0392].
- S-Formylglutathione + H2O → Formate + Reduced glutathione + H+ in the cytosol. S-Formylglutathione hydralase (EC 3.1.2.12), encoded by yeiG [ECO111_2871] or frmB [ECO111_0391].
- Oxidized glutathione + H+ + NADPH ⇌ 2 Reduced glutathione + NADP+ in the cytosol. Glutathione oxidoreductase (EC 1.8.1.7), encoded by gor [ECO111_4308].
- ATP + L-Glutamate + TRNA (Glu) → AMP + L-Glutamyl-tRNA(Glu) + Diphosphate in the cytosol. Glutamyl-tRNA synthetase (EC 6.1.1.17, 6.1.1.24), encoded by gltX [ECO111_3133].
- L-Glutamyl-tRNA(Glu) + H+ + NADPH → L-Glutamate 1-semialdehyde + NADP+ + TRNA (Glu) in the cytosol. Glutamyl-tRNA reductase (EC 1.2.1.70), encoded by hemA [ECO111_1539].
- L-Glutamate 1-semialdehyde ⇌ 5-Amino-4-oxopentanoate in the cytosol. Glutamate-1-semialdehyde aminotransferase (EC 5.4.3.8), encoded by hemL [ECO111_0156].
- 2 5-Amino-4-oxopentanoate → 2 H2O + H+ + Porphobilinogen in the cytosol. Porphobilinogen synthase (EC 4.2.1.24), encoded by hemB [ECO111_0402].
- H2O + 4 Porphobilinogen → Hydroxymethylbilane + 4 Ammonium in the cytosol. Hydroxymethylbilane synthase (EC 2.5.1.61, 4.3.1.8), encoded by hemC [ECO111_4628].
- Hydroxymethylbilane → H2O + Uroporphyrinogen III in the cytosol. Uroporphyrinogen-III synthase (EC 4.2.1.75), encoded by hemD [ECO111_4627].
- 2 S-Adenosyl-L-methionine + Uroporphyrinogen III → 2 S-Adenosyl-L-homocysteine + Dihydrosirohydrochlorin + H+ in the cytosol. Uroporphyrinogen methyltransferase (EC 2.1.1.107), encoded by hemX [ECO111_4626] or cysG [ECO111_4178].
- Dihydrosirohydrochlorin + NAD+ → H+ + NADH + Sirohydrochlorin in the cytosol. Sirohydrochlorin dehydrogenase (NAD) (EC 1.3.1.76), encoded by cysG [ECO111_4178].
- Co2+ + Dihydrosirohydrochlorin → Cobalt-precorrin-2 + 2 H+ in the cytosol. Sirohydrochlorin cobaltochelatase (EC 4.99.1.3), encoded by cysG [ECO111_4178].
- 4 H+ + Uroporphyrinogen III → 4 CO2 + Coproporphyrinogen III in the cytosol. Uroporphyrinogen decarboxylase (uroporphyrinogen III) (EC 4.1.1.37), encoded by hemE [ECO111_4814].